An enzyme

Reaction:
a primary alkyl sulfate ester + 2-oxoglutarate + O2 = an aldehyde + succinate + CO2 + sulfate

Reactions in KEGG:
Alkyl sulfate + 2-Oxoglutarate + Oxygen <=> Aldehyde + Succinate + CO2 + Sulfate (R12778)

Substrates:
primary alkyl sulfate ester; 2-oxoglutarate; O2

Products:
aldehyde; succinate; CO2; sulfate

This enzyme is alkyl sulfatase.
EC 1.14.11.77
Class: Oxidoreductases > Acting on paired donors, with incorporation or reduction of molecular oxygen > With 2-oxoglutarate as one donor, and incorporation of one atom of oxygen into each donor
Systematic name: primary alkyl sulfate ester, 2-oxoglutarate:oxygen oxidoreductase (sulfate-hydrolyzing)
Also called: atsK (gene name); alpha-ketoglutarate-dependent sulfate ester dioxygenase; 2-oxoglutarate-dependent sulfate ester dioxygenase; type II alkyl sulfatase

Comment:
Sulfatase enzymes are classified as type I, in which the key catalytic residue is 3-oxo-L-alanine, type II, which are non-heme iron-dependent dioxygenases, or type III, whose catalytic domain adopts a metallo-beta-lactamase fold and binds two zinc ions as cofactors. The type II sulfatases oxidize the C-H bond of the carbon next to the sulfate ester, using 2-oxoglutarate and oxygen as substrates. The resulting hemiacetal sulfate ester collapses, liberating inorganic sulfate and an alkyl aldehyde along with carbon dioxide and succinate. The enzymes often desulfate a broad spectrum of linear and branched-chain sulfate esters. The enzyme from Pseudomonas putida acts on a range of medium-chain alkyl sulfate esters, with chain lengths ranging from C(4) to C(12). cf. sulfatase EC 3.1.6.1, arylsulfatase (type I), EC 3.1.6.21, linear primary-alkylsulfatase, and EC 3.1.6.22, branched primary-alkylsulfatase.

Orthologs:
alkyl sulfatase (atsK, K22303)

History:
EC 1.14.11.77 created 2021

References:
Kahnert A and Kertesz MA. Characterization of a sulfur-regulated oxygenative alkylsulfatase from Pseudomonas putida S-313. J Biol Chem 275:31661-7 (2000) PMID:10913158
Muller I et al. Crystal structure of the alkylsulfatase AtsK: insights into the catalytic mechanism of the Fe(II) alpha-ketoglutarate-dependent dioxygenase superfamily. Biochemistry 43:3075-88 (2004) PMID:15023059
Sogi KM et al. Mycobacterium tuberculosis Rv3406 is a type II alkyl sulfatase capable of sulfate scavenging. PLoS One 8:e65080 (2013) PMID:23762287
